ZNF3 (zinc finger protein 3)
Signalling relations curated in SPIKE. Organism: Homo sapiens.

Interacts with: ZNF212 (Y2H) [PMID 18255255]; ZNF3 (Y2H) [PMID 18255255]; ZNF3 (Y2H) [PMID 18255255]; FHL2 (Y2H) [PMID 18255255]